NADH dehydrogenase subunit 4 (gene ND4, UniProt C5IX88, BMDBP00288)

Organism: Bos taurus
Type: enzyme
General function: Energy production and conversion
Specific function: Core subunit of the mitochondrial membrane respiratory chain NADH dehydrogenase (Complex I) that is believed to belong to the minimal assembly required for catalysis. Complex I functions in the transfer of electrons from NADH to the respiratory chain. The immediate electron acceptor for the enzyme is believed to be ubiquinone.

Associated metabolites
NAD; Ubiquinol; QH2; NADH; Ubiquinone; Ubiquinol-6